ferulate degradation

Organisms with evidence: Arabidopsis thaliana, Sphingomonas sp. SYK6, Capsicum annuum
Source: MetaCyc

Identifier: PWY-6343
Synonyms: ferulic acid degradation; vanillin biosynthesis II
Pathway class: Phenylpropanoid Derivative Degradation
Expected taxonomic range: Bacteria

Steps:
1. ferulate + ATP + coenzyme A => feruloyl-CoA + AMP + diphosphate (EC 6.2.1.34; 6.2.1.34-RXN)
   enzyme: ferulate coenzyme A ligase [Arabidopsis thaliana], encoded by 4CL3 (At1g65060), 4CL1 (At1g51680)
   enzyme: feruloyl-CoA synthetase [Sphingomonas sp. SYK6], encoded by ferA (Q8RR27)
2. feruloyl-CoA + H2O => 3-hydroxy-3-(4-hydroxy-3-methoxyphenyl)propanoyl-CoA (EC 4.2.1.101; 4.2.1.101-RXN)
   enzyme: feruloyl-CoA hydratase [Sphingomonas sp. SYK6], encoded by ferB (Q8RR28)
   enzyme: 4-hydroxy-3-methoxyphenyl--hydroxypropanoyl-CoA hydro-lyase (feruloyl-CoA-forming), gene not recorded (protein hydroxycinnamoyl-CoA hydratase lyase)
   enzyme: feruloyl-coA hydratase [Sphingomonas sp. SYK6], encoded by ferB2 (Q8RR26)
   enzyme: 4-hydroxy-3-methoxyphenyl--hydroxypropanoyl-CoA hydro-lyase (feruloyl-CoA-forming) [Capsicum annuum], encoded by HCHL (T459_06020)
3. 3-hydroxy-3-(4-hydroxy-3-methoxyphenyl)propanoyl-CoA => acetyl-CoA + vanillin (EC 4.1.2.41; 4.1.2.41-RXN)
   enzyme: vanillin synthase [Sphingomonas sp. SYK6], encoded by ferB (Q8RR28)
   enzyme: 3-hydroxy-3-(4-hydroxy-3-methoxyphenyl)propanoyl-CoA vanillin-lyase (acetyl-CoA-forming), gene not recorded (protein hydroxycinnamoyl-CoA hydratase lyase)
   enzyme: feruloyl-CoA lyase [Sphingomonas sp. SYK6], encoded by ferB2 (Q8RR26)
   enzyme: 3-hydroxy-3-(4-hydroxy-3-methoxyphenyl)propanoyl-CoA vanillin-lyase (acetyl-CoA-forming) [Capsicum annuum], encoded by HCHL (T459_06020)

Genes (6): 4CL3, ferA, 4CL1, ferB, ferB2, HCHL
